Organism: Homo sapiens
Source: DIANA-TarBase

Experimentally supported targets (64):
PPP3CA, MTF1, TMEM127, NEK6, AZIN1, CCL2, NCKAP1, PTBP3, ASPH, ZNF254, FIGN, MAP4K4, GPBP1, KAT6A, ZNF281, SP3, DCTN4, USP9X, CDCP1, RFLNB, IRF2BP2, SERINC1, MTF2, UBA6, DST,
SGK1, ADGRD1, CXCL3, SHISA3, DARS1, SINHCAF, EMP1, NECTIN3, ZNF22, LAMC1, RLIM, ABHD2, CDK17, FBXO28, ZNF207, CUL4B, ZBTB38, RTN4, FST, PURB, UNC50, PREPL, CXCL2, PEDS1, AGO1,
TNFRSF11B, TGFBR2, HNRNPU, CTNNB1, IST1, SCAF11, PSD3, ARHGAP29, SH3PXD2A, STC1, USP33, BNC1, NFYB, HNRNPA1

microRNA: hsa-miR-323a-3p
